oligoribonuclease
KEGG ortholog K13288
Symbol: orn, REX2, REXO2
EC: 3.1.-.-

Pathways:
Ribosome biogenesis in eukaryotes (map03008)

Functional classification:
KEGG Orthology (KO) > Brite Hierarchies > Protein families: genetic information processing > Messenger RNA biogenesis
KEGG Orthology (KO) > Brite Hierarchies > Protein families: genetic information processing > Ribosome biogenesis
Messenger RNA biogenesis > Prokaryotic type > Bacterial mRNA degradation factors > RNA degradosome components > Ribonucreases
Ribosome biogenesis > Eukaryotic type > Pre-60S particles > RNases

Genes in model organisms:
Homo sapiens (human): REXO2
Mus musculus (house mouse): Rexo2
Drosophila melanogaster (fruit fly): CG10214
Caenorhabditis elegans (nematode): C08B6.8
Saccharomyces cerevisiae (budding yeast): REX2
Arabidopsis thaliana (thale cress): AT2G26970
Escherichia coli K-12 MG1655: orn
Rattus norvegicus (rat): Rexo2
Danio rerio (zebrafish): rexo2
Schizosaccharomyces pombe (fission yeast): rex2
Oryza sativa japonica (Japanese rice): 4329319, 9270337
Mycobacterium tuberculosis H37Rv: orn
Pseudomonas aeruginosa PAO1: orn

Cross-references:
COG: COG1949

References:
Zhang X et al. Oligoribonuclease is encoded by a highly conserved gene in the 3'-5' exonuclease superfamily. J Bacteriol 180:2779-81 (1998) PMID:9573169
Mechold U et al. Oligoribonuclease is a common downstream target of lithium-induced pAp accumulation in Escherichia coli and human cells. Nucleic Acids Res 34:2364-73 (2006) doi:10.1093/nar/gkl247
Nguyen LH et al. The human homolog of Escherichia coli Orn degrades small single-stranded RNA and DNA oligomers. J Biol Chem 275:25900-6 (2000) doi:10.1074/jbc.M002672200
